Reaction: (S)-Mandelate + NAD+ <=> alpha-Oxo-benzeneacetic acid + NADH + H+
KEGG reaction R03792

[Equation]
(S)-Mandelate + NAD+ <=> alpha-Oxo-benzeneacetic acid + NADH + H+

[Compounds]
  NAD+ (C00003, C21H28N7O14P2)
  NADH (C00004, C21H29N7O14P2)
  H+ (C00080, H)
  (S)-Mandelate (C01984, C8H8O3)
  alpha-Oxo-benzeneacetic acid (C02137, C8H6O3)

[Substrate-product pairs]
  NAD+ / NADH (RC00001)
  (S)-Mandelate / alpha-Oxo-benzeneacetic acid (RC00240)

[Enzymes]
  (EC 1.1.1.-)
